Curated chemical-gene interactions, Comparative Toxicogenomics Database
Organism: Mesocricetus auratus

Interactions in context:
- the compound promotes the reaction [Glucose results in increased secretion of INS protein] (PMID 22664483)
- triphenyltin chloride promotes the reaction [the compound promotes the reaction [Glucose results in increased secretion of INS protein]] (PMID 22664483)

Compound: Tolbutamide (MeSH D014044)
